Sphingosine
Mus musculus, Comparative Toxicogenomics Database, MeSH D013110

Effects on cell and tissue processes:
- [1,3-butadiene affects glycosphingolipid metabolic process] which results in decreased abundance of Sphingosine, in Lung (PMID 34648870)
- [[Benzo(a)pyrene co-treated with 4-(N-methyl-N-nitrosamino)-1-(3-pyridyl)-1-butanone] affects metabolic process] which affects the abundance of Sphingosine, in Feces (PMID 33939976)
- Sphingosine inhibits the reaction [[N-(1,3-dimethylbutyl)-N'-phenyl-1,4-phenylenediamine results in increased abundance of N-(1,3-dimethylbutyl)-N'-phenyl-p-phenylenediamine quinone] which results in increased positive regulation of apoptotic process], in Testis, Seminiferous Tubules, Spermatogonia (PMID 38574660)
- [2,3,7,8-tetrachlorodibenzofuran results in increased positive regulation of ceramide biosynthetic process] which results in increased abundance of Sphingosine analog, in Liver (PMID 34097992)
- AHR gene mutant form inhibits the reaction [[2,3,7,8-tetrachlorodibenzofuran results in increased positive regulation of ceramide biosynthetic process] which results in increased abundance of Sphingosine analog], in Liver (PMID 34097992)
- Sphingosine inhibits the reaction [[N-(1,3-dimethylbutyl)-N'-phenyl-1,4-phenylenediamine results in increased abundance of N-(1,3-dimethylbutyl)-N'-phenyl-p-phenylenediamine quinone] which results in decreased spermatogenesis], in Testis, Seminiferous Tubules (PMID 38574660)
- [3,3'-dichlorobiphenyl affects sphingosine biosynthetic process] which results in increased abundance of Sphingosine, in Embryo, Mammalian, Neural Stem Cells, Cell Line (PMID 34627992)
